Pathway figure: Kynurenine Pathway in Oxidative Stress during Neurodegenerative Disorders
Paper: Role of Kynurenine Pathway in Oxidative Stress during Neurodegenerative Disorders. Adrian Mor, et al. Cells. 2021 Jul;10(7):1603. PMC8306609, F3

Caption: The involvement of 3-hydroxykynurenine, 3-hydroxyanthranilic acid, and quinolinic acid in the development of oxidative damages in the central nervous system cells. 3-HAA: 3-hydroxyanthranilic acid 3,4-dioxygenase, 3-HKYN: 3-hydroxykynurenine, acetyl-CoA: acetyl coenzyme A; Ca2+: calcium, NAD+: oxidized form of nicotinamide adenine dinucleotide, NADH: reduced form of nicotinamide adenine dinucleotide, NMDA: N-methyl-D-aspartate, nNOS: neuronal nitric oxide synthases, NO: nitric oxide, O2•−: superoxide, OONO−: peroxynitrite, QA: quinolinic acid, ROS: reactive oxygen species, TCA cycle: tricarboxylic acid cycle, Ψm: the mitochondrial membrane potential.
